Reaction: H(+) (MNXM1) + acetate (MNXM26) + L-tyrosine (MNXM76) = N-acetyl-L-tyrosine (MNXM63521) + H2O (WATER)
Mass and charge balanced.
Compounds:
- H(+) (MNXM1; mnx:PROTON), H, charge 1, SMILES [H+]
- acetate (MNXM26; chebi:30089), C2H3O2, charge -1, SMILES CC(=O)[O-]
- L-tyrosine (MNXM76; chebi:58315), C9H11NO3, charge 0, SMILES [NH3+][C@@H](CC1=CC=C(O)C=C1)C(=O)[O-]
- N-acetyl-L-tyrosine (MNXM63521; chebi:21563), C11H13NO4, charge 0, SMILES CC(=O)N[C@@H](CC1=CC=C(O)C=C1)C(=O)O
- H2O (WATER; mnx:WATER), H2O, charge 0, SMILES [H]O[H]

The same reaction in each source database:
- SABIO-RK: H2O + N-Acetyl-L-tyrosine = L-Tyrosine + Acetate

Names: N-acyl-aliphatic-L-amino acid amidohydrolase
EC numbers: 3.5.1.14 (N-acyl-aliphatic-L-amino acid amidohydrolase)
Source identifiers: SABIO-RK 8118
MetaNetX MNXR133698
